Brief summary of miRNA biogenesis and aspects of regulation in breast cancer and metastasis
Regulation of breast cancer metastasis signaling by miRNAs. Belinda J. Petri, et al. Cancer Metastasis Rev. ;39(3):837-886. PMC7487050, F1

The pathway and proteins involved are described in the test. The upregulation of ERα36 in breast cancer is reviewed in []; the regulation of SPRY2 is reviewed in []; and MYC upregulation of miR-9 in [].

Possible Homo sapiens genes, matched automatically to the figure's text: DGCR8, DROSHA, METTL3, DICER1, AGO2, EGFR, CDH1, SPRY2
Possible Mus musculus genes, matched automatically to the figure's text: Dgcr8, Drosha, Mettl3, Dicer1, Ago2, Mir1911, Hif1a, Egfr, Cdh1, Spry2
